# glycine betaine---corrinoid protein Co-methyltransferase
EC 2.1.1.376
Class: Transferases > Transferring one-carbon groups > Methyltransferases
Systematic name: glycine betaine:[Co(I) glycine betaine-specific corrinoid protein] Co-methyltransferase
Also called: mtgB (gene name); glycine betaine methyltransferase

[Reaction]
glycine betaine + a [Co(I) glycine betaine-specific corrinoid protein] = N,N-dimethylglycine + a [methyl-Co(III) glycine betaine-specific corrinoid protein]

[Reactions in KEGG]
Betaine + Co(I) corrinoid protein <=> N,N-Dimethylglycine + Methyl-Co(III) corrinoid protein (R12787)

[Substrates]
glycine betaine; [Co(I) glycine betaine-specific corrinoid protein]

[Products]
N,N-dimethylglycine; [methyl-Co(III) glycine betaine-specific corrinoid protein]

[Pathways]
Glycine, serine and threonine metabolism (map00260)
Metabolic pathways (map01100)

[Comment]
The enzyme, which catalyses the transfer of a methyl group from glycine betaine to a glycine betaine-specific corrinoid protein (MtgC), is involved in methanogenesis from glycine betaine in some methanogenic archaea, and in glycine betaine degradation in some bacteria. Unlike similar enzymes involved in methanogenesis from methylated C1 compounds, this enzyme does not contain the unusual amino acid L-pyrrolysine.

[Orthologs]
glycine betaine---corrinoid protein Co-methyltransferase (mtgB, K25220)

[History]
EC 2.1.1.376 created 2021

[References]
Ticak T et al. A nonpyrrolysine member of the widely distributed trimethylamine methyltransferase family is a glycine betaine methyltransferase. Proc Natl Acad Sci U S A 111:E4668-76 (2014) PMID:25313086
Creighbaum AJ et al. Examination of the Glycine Betaine-Dependent Methylotrophic Methanogenesis Pathway: Insights Into Anaerobic Quaternary Amine Methylotrophy. Front Microbiol 10:2572 (2019) PMID:31787957
